Possible Homo sapiens genes, matched automatically to the figure's text: CD40, TRAF6, TRAF2, TRAF3, TBK1

Caption: A possible model for the CD40 signaling mechanisms. Upon ligation, CD40 recruits TRAF6, TRAF3, TRAF2, cIAP1, IKK, and MEKK to initiate the immediate phases of IKK and JNK activation within 10 min. Thereafter, if TRAF2 is phosphorylated on Ser-11 by TBK1, the TRAF2-cIAP1-IKK-MEKK complex dissociates from CD40 and translocates to the cytoplasm to initiate the secondary/prolonged phases of IKK and JNK activation within 45 to 90 min; if TRAF2 is not phosphorylated, the TRAF2-associated complex then translocates to lipid rafts where TRAF2 and TRAF3 are degraded, resulting in NIK protein accumulation and NIK-dependent activation of the noncanonical NF-κB pathway within 2 to 12 h after ligation.
Paper: TRAF2 Ser-11 Phosphorylation Promotes Cytosolic Translocation of the CD40 Complex To Regulate Downstream Signaling Pathways. Lauren M. Workman, et al. Mol Cell Biol. 2020 May;40(9):e00429-19. PMC7156217, F9
Pathway figure: Possible model for the CD40 signaling mechanisms
